Operon: glmZ
Species: Escherichia coli K-12 MG1655
Database: RegulonDB 14.5
Location: 3986432-3986603, forward strand
Promoter sequences: the transcription start is the capital letter

Genes in order:
1. glmZ (b4456): small regulatory RNA GlmZ

Transcription units:
- glmZ, from promoter glmZp (sigma70), start 0 from glmZ, sequence ttatctcataacaagtgttaagggatgttatttcccgattctctgtggcataataaacgaGtagatgctcattccatctct. Strong evidence, PMID 11448770, 20965974.
